Reaction: Vidarabine phosphate (USAN) (MNXM166716) + ATP (MNXM3) = Adenine-9-beta-D-arabinofuranoside 5'-diphosphate (MNXM166883) + ADP (MNXM40333)
Not balanced or not checked.

The same reaction in each source database:
- SABIO-RK: ATP + Adenine-9-beta-D-arabinofuranoside 5'-monophosphate = ADP + Adenine-9-beta-D-arabinofuranoside 5'-diphosphate

Names: adenylate kinase
EC numbers: 2.7.4.3 (adenylate kinase)
Source identifiers: SABIO-RK 9649
MetaNetX MNXR133876
